# Glutathione peroxidase 2 (GPX2, YBR244W, UniProt P38143)

Organism: Saccharomyces cerevisiae S288C
EC: 1.11.1.24
General function: Involved in glutathione peroxidase activity
Specific function: May constitute a glutathione peroxidase-like protective system against oxidative stresses

## Reactions
Hydrogen peroxide + Glutathione <=> water + Oxidized glutathione

## Pathways
Glutathione metabolism (PW002395); Arachidonic acid metabolism (ec00590); Glutathione metabolism (ec00480)

## Metabolites
Oxidized glutathione; Glutathione; glutathione disulfide; Hydrogen peroxide; water

## Gene Ontology
Function: antioxidant activity; peroxidase activity; glutathione peroxidase activity
Process: metabolic process; oxidation reduction; response to stimulus; response to stress; response to oxidative stress

## References
PMID 11445588, PMID 7813418, PMID 14562106, PMID 17563356, PMID 17322287, PMID 18407956